NorR regulon
Shewanella halifaxensis HAW-EB4, RegPrecise 3

Biological process: Nitrosative stress response
Effector: Nitric oxide
Regulator family: Fis
Regulator locus tag: Shal_3555
Regulog: NorR - Shewanellaceae
Regulator type: Transcription factor
Regulation mode: activator (repressor)
Size: 4 genes in 3 operons
Method: comparative genomics reconstruction; positions are relative to the first gene's start codon

Regulated operons:
- norV-norW. Sites: GACTGTCTTAATGACATTT at -188 (score 4.8); TACGGTCATTTTGACTGTT at -168 (score 4.9); TGCTATCAAAAAGACATTG at -144 (score 4). Genes: norV (Shal_3740): Anaerobic nitric oxide reductase flavorubredoxin; norW (Shal_3739): Nitric oxide reductase FlRd-NAD(+) reductase (EC 1.18.1.-).
- norB. Sites: AGATGTCAATTCGACAAAG at -186 (score 4.5); CGTTATCAAATAGACAGCT at -165 (score 4.1); CACAGTCAAAATGACAACA at -142 (score 5.3). Genes: norB (Shal_3554): Nitric-oxide reductase (EC 1.7.99.7), quinol-dependent.
- norR. Site: TACTGTAAAAAAGACAGCA at -86 (score 4.3). Genes: norR (Shal_3555): anaerobic nitric oxide reductase transcription regulator, Fis family.
